Poolman2009_GS_Metabolism_Arabidopsis (BioModels MODEL3618435756) (part 5 of 5)

Publication: PMID 19755544

This is the full scale model of the Arabidopsis metabolic network described in the article:
A Genome-scale Metabolic Model of Arabidopsis thaliana and Some of its Properties.
Poolman MG, Miguet L, Sweetlove LJ and Fell DA. Plant Physiol. 2009 Sep 15. [Epub ahead of print] PMID: 19755544 , doi: 10.1104/pp.109.141267
Abstract:
We describe the construction and analysis of a genome-scale metabolic model of Arabidopsis thaliana primarily derived from the annotations in the Aracyc database. We used techniques based on Linear Programming to demonstrate that: 1) the model is capable of producing biomass components (amino-acids, nucleotides, lipid, starch and cellulose) in the proportion observed experimentally in a heterotrophic suspension culture ; 2) That, approximately, only 15 % of the available reactions are needed for this purpose and that the size of this network is comparable to estimates of minimal network size for other organisms ; 3) That reactions may be grouped according to the changes in flux resulting from a hypothetical stimulus (in this case demand for ATP), and that this allows the identification of potential metabolic modules ; 4) That total ATP demand for growth and maintenance can be inferred, and that this is consistent with previous estimates in prokaryotes and yeast.

992. RXN-7813: CPD-4211 + 4-PRENYLPHLORISOBUTYROPHENONE => PPI + CPD-7107
993. RXN-7875: NADPH + OXYGEN-MOLECULE + CHOLESTEROL => NADP + CPD-7189
994. RXN-7876: NADPH + OXYGEN-MOLECULE + CPD-4143 => NADP + CPD-7190
995. RXN-7877: NADPH + CPD-4127 + OXYGEN-MOLECULE => NADP + CPD-7191
996. RXN-7878: NADPH + OXYGEN-MOLECULE + CPD-7193 => NADP + CPD-7192
997. RXN-7883: 2 OXYGEN-MOLECULE + CPD1F-129 => 2 CPD-7204 + CPD-7202
998. RXN-7913: DCMP + ATP <=> ADP + DCDP
999. RXN-7978-(NAD): CPD1F-130 + OXYGEN-MOLECULE + NADH <=> CPD1F-131 + NAD
1000. RXN-7979-(NAD): CPD1F-131 + OXYGEN-MOLECULE + NADH <=> CPD1F-133 + NAD
1001. RXN-7984: CPD1F-133 + ASCORBATE => L-DEHYDRO-ASCORBATE + CPD1F-131
1002. RXN-7985: CPD1F-131 + ASCORBATE => L-DEHYDRO-ASCORBATE + CPD1F-130
1003. RXN-8002: CPD-464 => PHYTOENE + PPI
1004. RXN-8014: NADP + SINAPALDEHYDE <=> NADPH + SINAPATE
1005. RXN-8035: CPD-459 <=> CPD-7417
1006. RXN-8036: CPD-7417 => GLC + CPD-7418
1007. RXN-8037: CPD-7418 <=> COUMARIN
1008. RXN-8042: CPD-7496 <=> CPD1F-114
1009. RXN-8074: CPD1F-135 <=> CPD-7424
1010. RXN-8088: OXYGEN-MOLECULE + BENZALDEHYDE => HYDROGEN-PEROXIDE + BENZOATE
1011. RXN-8089: OXYGEN-MOLECULE + CINNAMALDEHYDE <=> CPD-674 + HYDROGEN-PEROXIDE
1012. RXN-8090: CPD-7614 + OXYGEN-MOLECULE => HYDROGEN-PEROXIDE + CPD-7615
1013. RXN-8091: OXYGEN-MOLECULE + CPD-7616 => HYDROGEN-PEROXIDE + 3,4-DIHYDROXYBENZOATE
1014. RXN-8093: OXYGEN-MOLECULE + GERANIAL => CPD-7618 + HYDROGEN-PEROXIDE
1015. RXN-8094: CPD-7620 + OXYGEN-MOLECULE => HYDROGEN-PEROXIDE + CPD-7619
1016. RXN-8153: CPD-7234 <=> CPD-7725
1017. RXN-8155: UDP-GLUCOSE + CPD-693 => UDP + CPD-7727
1018. RXN-821: PRO + FAD => FADH2 + l-delta(1)-pyrroline_5-carboxylate
1019. RXN-8262: CPD-520 + S-ADENOSYLMETHIONINE => CPD-8004 + ADENOSYL-HOMO-CYS
1020. RXN-8263: CPD1F-90 + UDP-GLUCOSE => UDP + CPD-8007
1021. RXN-8264: CPD-520 + UDP-GLUCOSE => UDP + CPD-8006
1022. RXN-8265: UDP-GLUCOSE + CPD1F-437 => UDP + CPD-8009
1023. RXN-8266: UDP-GLUCOSE + CPD1F-461 => UDP + CPD-8012
1024. RXN-8267: CPD-520 + UDP-L-RHAMNOSE => UDP + CPD-8013
1025. RXN-8268: CPD-8013 + UDP-GLUCOSE => UDP + CPD-8011
1026. RXN-8270: UDP-GLUCOSE + CPD1F-453 => UDP + CPD-8034
1027. RXN-8271: UDP-GLUCOSE + CPD1F-437 => UDP + CPD-8033
1028. RXN-8275: INDOLE-CARBOXY-HYDRO-THIAZOLE => THIAZOL-YL-INDOLE + CARBON-DIOXIDE
1029. RXN-8277: CPD-8046 + CPD-458 => MYO-INOSITOL + CPD-8047
1030. RXN-8281: CPD-458 + 4-METHYL-MYO-INOSITOL => MYO-INOSITOL + CPD-8058
1031. RXN-8284: CPD-458 + CPD-170 => MYO-INOSITOL + CPD-8065
1032. RXN-8288: CPD-458 + CPD-8065 => CPD-8066 + MYO-INOSITOL
1033. RXN-8292: 5-O-METHYL-MYO-INOSITOL + CPD-458 => CPD-8071 + MYO-INOSITOL
1034. RXN-8294: CPD-2187 => CPD-8073
1035. RXN-8295: CPD-8073 => CPD-8074
1036. RXN-8296: CPD-2188 <=> CPD-8075
1037. RXN-8297: CPD-8075 => CPD-8076
1038. RXN-8298: CPD-8077 <=> CPD-2189
1039. RXN-8299: CPD-2189 <=> CPD-8078
1040. RXN-8300: CPD-8079 <=> CPD-8080
1041. RXN-8301: CPD-8080 <=> CPD-2190
1042. RXN-8302: CPD-2188 => CPD-8077
1043. RXN-8303: CPD-8077 => CPD-8079
1044. RXN-8304: CPD-8073 <=> CPD-8075
1045. RXN-8305: CPD-8075 <=> CPD-2189
1046. RXN-8306: CPD-2189 <=> CPD-8080
1047. RXN-8307: CPD-8074 <=> CPD-8076
1048. RXN-8308: CPD-8076 <=> CPD-8078
1049. RXN-8309: CPD-8078 <=> CPD-2190
1050. RXN-8310: CPD-8082 <=> CPD-8084
1051. RXN-8311: CPD-8084 <=> CPD-8081
1052. RXN-8313: CPD-8082 => CPD-8083
1053. RXN-8314: CPD-8083 <=> CPD-8081
1054. RXN-8316: CPD-2183 <=> CPD-8086
1055. RXN-8317: CPD-8086 => CPD-8087
1056. RXN-8318: CPD-8086 <=> CPD-2185
1057. RXN-8319: CPD-8087 <=> CPD-2186
1058. RXN-8320: CPD-2181 => CPD-8088
1059. RXN-8321: CPD-8088 <=> CPD-8089
1060. RXN-8322: CPD-8091 <=> CPD-2182
1061. RXN-8323: CPD-2182 <=> CPD-8090
1062. RXN-8324: CPD-8092 <=> CPD-8093
1063. RXN-8325: CPD-8093 <=> 1-183-2-183-SN-GLYCEROL-PHOSPHOCHOLINE
1064. RXN-8326: CPD-8091 <=> CPD-8092
1065. RXN-8327: CPD-2181 <=> CPD-8091
1066. RXN-8328: CPD-8088 <=> CPD-2182
1067. RXN-8329: CPD-2182 <=> CPD-8093
1068. RXN-8330: CPD-8089 <=> CPD-8090
1069. RXN-8331: CPD-8090 <=> 1-183-2-183-SN-GLYCEROL-PHOSPHOCHOLINE
1070. RXN-8332: OXYGEN-MOLECULE + 2 CPD-8098 => 2 CPD-8094
1071. RXN-8333: CPD-8094 => CPD-8095
1072. RXN-8334: CPD-8095 <=> CPD-8096
1073. RXN-8335: CPD-8096 <=> CPD-8097
1074. RXN-8336: CAFFEATE <=> CPD-8098
1075. RXN-8340: GTP => PPI + CPD-8111
1076. RXN-8342: 2 CPD-7046 + CPD-8111 => CPD-4
1077. RXN-8344: ATP + CPD-4 => CPD-8122 + PPI
1078. RXN-8348: CPD-3 + CPD-8122 => CPD-8123 + AMP
1079. RXN-8351: CYS + CPD-8123 => L-ALPHA-ALANINE + CPD-8124
1080. RXN-8352: NADP + CPD-8134 => NADPH + CPD-4161
1081. RXN-8353: CPD-4141 <=> CPD-8134
1082. RXN-8357: CPD-8155 => CPD-7061 + PHYTOL
1083. RXN-8360: CPD-8157 <=> CPD-8158
1084. RXN-8361: CPD-8158 <=> CPD-8159
1085. RXN-8363: CPD-8160 <=> CPD-8161
1086. RXN-8364: CPD-8161 <=> CPD-8162
1087. RXN-8365: CPD-8163 <=> CPD-8164
1088. RXN-8366: CPD-8165 <=> CPD-8167
1089. RXN-8367: CPD-8165 <=> CPD-8166
1090. RXN-8368: CPD-8166 <=> CPD-8168
1091. RXN-8369: CPD-8167 <=> CPD-8168
1092. RXN-8382: CPD-4211 + CPD-8186 => PPI + CPD-8192
1093. RXN-8401: CPD-842 + Reduced-cofactors => Cofactors + CL- + CPD-8214
1094. RXN-8407: CPD-8225 => CARBON-MONOXIDE + 2 HCL
1095. RXN-8408: CPD-8225 => FORMATE + 2 HCL
1096. RXN-8414: FARNESYL-PP => PPI + CPD-8230
1097. RXN-8415: FARNESYL-PP => PPI + CPD-8233
1098. RXN-8416: FARNESYL-PP => PPI + CPD-8234
1099. RXN-8417: FARNESYL-PP => PPI + CPD-8235
1100. RXN-8418: FARNESYL-PP => CPD-8236 + PPI
1101. RXN-8419: FARNESYL-PP => CPD-8237 + PPI
1102. RXN-8421: FARNESYL-PP => PPI + CPD-8238
1103. RXN-8422: FARNESYL-PP => PPI + CPD-8239
1104. RXN-8423: FARNESYL-PP => PPI + CPD-8240
1105. RXN-8424: FARNESYL-PP => PPI + CPD-8241
1106. RXN-8425: FARNESYL-PP => PPI + CPD-8242
1107. RXN-8426: FARNESYL-PP => PPI + CPD-8243
1108. RXN-8428: FARNESYL-PP => PPI + CPD-8245
1109. RXN-8429: FARNESYL-PP => CPD-8246 + PPI
1110. RXN-8430: FARNESYL-PP => CPD-8247 + PPI
1111. RXN-8431: FARNESYL-PP => PPI + CPD-8248
1112. RXN-8432: FARNESYL-PP => PPI + CPD-8232
1113. RXN-8434: EPOXYSQUALENE <=> CPD-8250
1114. RXN-8441: NICOTINAMIDE_RIBOSE => RIBOSE + NIACINAMIDE
1115. RXN-8442: NIACINE + D-RIBULOSE-1-P => CPD-8259 + Pi
1116. RXN-8443: CPD-8259 + ATP => NICOTINATE_NUCLEOTIDE + ADP
1117. RXN-8444: NICOTINATE_NUCLEOTIDE => NIACINE + RIBOSE-5P
1118. RXN-8668: OX-THIOREDOXIN-MONOMER + Protein-L-methionine => Protein-L-Methionine-S-Oxides + Thioredoxin
1119. RXN-8669: MET + OX-THIOREDOXIN-MONOMER => Thioredoxin + L-METHIONINE_SULFOXIDE
1120. RXN-8675: CPD-9038 + S-ADENOSYLMETHIONINE => DIHYDROSIROHYDROCHLORIN + ADENOSYL-HOMO-CYS
1121. RXN-8713: TYRAMINE + CINNAMOYL-COA => CO-A + CPD-8941
1122. RXN-8714: TYRAMINE + SINAPOYL-COA => CO-A + CPD-8942
1123. RXN-8715: TYRAMINE + COUMARYL-COA => CO-A + CPD-8943
1124. RXN-8751: HYPOXANTHINE => CPD-9016
1125. RXN-8752: CPD-9016 <=> URATE
1126. RXN-8753: PURINE <=> CPD-9017
1127. RXN-8754: CPD-9017 <=> CPD-9016
1128. RXN-886: CPD-638 + 2-KETOGLUTARATE + OXYGEN-MOLECULE => CPD-885 + SUC + CARBON-DIOXIDE
1129. RXN-90: UDP-GLUCOSE + SINAPYL-ALCOHOL => UDP + CPD-63
1130. RXN-902: E-PHENYLITACONYL-COA <=> CARBOXYMETHYL-HYDROXYPHENYLPROPCOA
1131. RXN-91: UDP-GLUCOSE + CONIFERYL-ALDEHYDE => UDP + CPD-81
1132. RXN-92: UDP-GLUCOSE + SINAPALDEHYDE => UDP + CPD-79
1133. RXN-924-(NAD): 4 E- + 2 NAD <=> 2 NADH
1134. RXN-924-(NADP): 4 E- + 2 NADP <=> 2 NADPH
1135. RXN-947: CPD1F-95 + 2-KETOGLUTARATE + OXYGEN-MOLECULE => SUC + CARBON-DIOXIDE + CPD-475
1136. RXN-95: UDP-GLUCOSE + CPD-94 => UDP + CPD-82
1137. RXN-961: OXYGEN-MOLECULE + d-ribulose-1,5-p_{2} => G3P + CPD-67
1138. RXN-969: OXYGEN-MOLECULE + GLYCOLLATE => HYDROGEN-PEROXIDE + GLYOX
1139. RXN-974: SER + 2-KETOGLUTARATE => GLT + OH-PYR
1140. RXN-991: CPD-695 + 2-KETOGLUTARATE + OXYGEN-MOLECULE => SUC + CARBON-DIOXIDE + CPD-477
1141. RXN-MG-PROTOPORPHYRIN-METHYLESTER-SYN: MG-PROTOPORPHYRIN + S-ADENOSYLMETHIONINE => ADENOSYL-HOMO-CYS + MG-PROTOPORPHYRIN-MONOMETHYL-ESTER
1142. RXN0-1001: MI-HEXAKISPHOSPHATE => CPD-534 + Pi
1143. RXN0-1021: GTP => GDP + Pi
1144. RXN0-1441: ADENOSINE_DIPHOSPHATE_RIBOSE => AMP + RIBOSE-5P
1145. RXN0-1461: OXYGEN-MOLECULE + COPROPORPHYRINOGEN_III <=> PROTOPORPHYRINOGEN + 2 CARBON-DIOXIDE
1146. RXN0-2023: CYS + ATP + URIDINE => PPI + 2-THIOURIDINE + AMP + L-ALPHA-ALANINE
1147. RXN0-2381: INDOLE-3-GLYCEROL-P => INDOLE + GAP
1148. RXN0-2382: SER + INDOLE => TRP
1149. RXN0-302: 2-PHOSPHO-4-CYTIDINE-5-DIPHOSPHO-2-C-MET => 2C-METH-D-ERYTHRITOL-CYCLODIPHOSPHATE + CMP
1150. RXN0-306: ARSENATE + 2 GLUTATHIONE => CPD-763 + OXIDIZED-GLUTATHIONE
1151. RXN0-363: XANTHOSINE => RIBOSE + XANTHINE
1152. RXN0-366: GUANOSINE => RIBOSE + GUANINE
1153. RXN0-382: CPD-1093 + ATP => DEOXYXYLULOSE-5P + ADP
1154. RXN0-384: WATER + DATP => PPI + DAMP
1155. RXN0-5114: 3-P-SERINE <=> Pi + SER
1156. RXN0-5180: delta(3)-isopentenyl-pp + FARNESYL-PP => PPI + CPD0-1028
1157. RXN0-5181: WATER + 6 1-4-alpha-D-Glucan => MALTOHEXAOSE
1158. RXN0-5216: CPD0-1063 => MANNOSE-6P + GLYCERATE
1159. RXN0-5222: CARBAMATE => AMMONIA + CARBON-DIOXIDE
1160. RXN0-5224: CARBON-DIOXIDE <=> HCO3
1161. RXN0-5234: ALLO-THR => GLY + ACETALD
1162. RXN0-5240: PYRIDOXAL_PHOSPHATE + D-ALANINE => PYRIDOXAMINE-5P + PYRUVATE
1163. RXN0-5257: 2 E- + DIHYDROXY-ACETONE-PHOSPHATE => GLYCEROL-3P
1164. RXN0-5259: 2 E- + Unknown-Quinones <=> Unknown-Quinols
1165. RXN0-5260: GLYCEROL-3P + Unknown-Quinones <=> DIHYDROXY-ACETONE-PHOSPHATE + Unknown-Quinols
1166. RXN0-723: CTP <=> DCTP
1167. RXN0-724: UTP <=> DUTP
1168. RXN0-745: ATP <=> DATP
1169. RXN0-746: GTP <=> DGTP
1170. RXN0-884-(NAD): NADH + HYDROXY-METHYL-BUTENYL-DIP <=> CPD-4211 + NAD
1171. RXN0-884-(NADP): NADPH + HYDROXY-METHYL-BUTENYL-DIP <=> CPD-4211 + NADP
1172. RXN0-901: XANTHINE + NAD <=> URATE + NADH
1173. RXN1A0-6303: NADPH + CPD1A0-6100 => CPD1A0-6102 + NADP
1174. RXN1F-10: NADPH + MONO-VINYL-PROTOCHLOROPHYLLIDE-A => NADP + CHLOROPHYLLIDE-A
1175. RXN1F-101: CPD1F-96 + 2-KETOGLUTARATE + OXYGEN-MOLECULE => SUC + CPD1F-86 + CARBON-DIOXIDE
1176. RXN1F-143: OXYGEN-MOLECULE + CPD1F-95 => CPD-695
1177. RXN1F-147: CPD1F-114 <=> CPD1F-115
1178. RXN1F-148: CPD1F-115 <=> CPD1F-118
1179. RXN1F-150: CPD1F-114 <=> CPD1F-126
1180. RXN1F-151: CPD1F-126 <=> CPD1F-129
1181. RXN1F-152: CPD1F-129 <=> CPD1F-130
1182. RXN1F-153: NADPH + OXYGEN-MOLECULE + CPD1F-130 => CPD1F-131 + NADP
1183. RXN1F-154: NADPH + CPD1F-131 + OXYGEN-MOLECULE => NADP + CPD1F-133
1184. RXN1F-155: CPD1F-133 <=> CPD1F-135
1185. RXN1F-160: NADPH + OXYGEN-MOLECULE + CPD1F-136 => CPD1F-138 + NADP
1186. RXN1F-161: NADPH + CPD1F-138 + OXYGEN-MOLECULE => NADP + CPD1F-95
1187. RXN1F-162: CPD1F-95 + 2-KETOGLUTARATE + OXYGEN-MOLECULE => SUC + CPD1F-97 + CARBON-DIOXIDE
1188. RXN1F-163: CPD1F-97 + 2-KETOGLUTARATE + OXYGEN-MOLECULE => SUC + CARBON-DIOXIDE + CPD1F-120
1189. RXN1F-164: CPD1F-120 + 2-KETOGLUTARATE + OXYGEN-MOLECULE => CPD1F-134 + 2 CARBON-DIOXIDE + SUC
1190. RXN1F-165: CPD1F-134 + 2-KETOGLUTARATE + OXYGEN-MOLECULE => CPD1F-137 + CARBON-DIOXIDE + SUC
1191. RXN1F-167: CPD-695 + 2-KETOGLUTARATE + OXYGEN-MOLECULE => SUC + CPD-638 + CARBON-DIOXIDE
1192. RXN1F-168: CPD-638 + 2-KETOGLUTARATE + OXYGEN-MOLECULE => SUC + CPD1F-96 + CARBON-DIOXIDE
1193. RXN1F-169: CPD1F-96 + 2-KETOGLUTARATE + OXYGEN-MOLECULE => SUC + CPD1F-140 + 2 CARBON-DIOXIDE
1194. RXN1F-170: CPD1F-140 + 2-KETOGLUTARATE + OXYGEN-MOLECULE => SUC + CPD1F-139 + CARBON-DIOXIDE
1195. RXN1F-19: CPD-725 <=> CPD-728
1196. RXN1F-28: CPD-734 + S-ADENOSYLMETHIONINE => CPD1F-2 + ADENOSYL-HOMO-CYS
1197. RXN1F-347: PHYTOENE <=> 99-DI-CIS-ZETA-CAROTENE
1198. RXN1F-404: 99-DI-CIS-ZETA-CAROTENE <=> 799-TRI-CIS-NEUROSPORENE
1199. RXN1F-434: 799-TRI-CIS-NEUROSPORENE <=> 7997-TETRA-CIS-LYCOPENE
1200. RXN1F-443: UDP-L-RHAMNOSE + CPD1F-453 => UDP + CPD1F-420
1201. RXN1F-444: UDP-GLUCOSE + CPD1F-420 => UDP + CPD1F-431
1202. RXN1F-461: CPD1F-90 + UDP-GLUCOSE => UDP + CPD1F-453
1203. RXN1F-462: CPD-520 + UDP-GLUCOSE => UDP + CPD1F-437
1204. RXN1F-467: 7997-TETRA-CIS-LYCOPENE <=> CPD1F-114
1205. RXN1F-474: CPD1F-90 + UDP-L-RHAMNOSE => UDP + CPD1F-461
1206. RXN1F-475: UDP-L-RHAMNOSE + CPD1F-461 => CPD1F-462 + UDP
1207. RXN1F-66: PHYTYL-PYROPHOSPHATE + CHLOROPHYLLIDE-A => PPI + CHLOROPHYLL-A
1208. RXN1F-72: NADPH + DIVINYL-PROTOCHLOROPHYLLIDE-A => NADP + MONO-VINYL-PROTOCHLOROPHYLLIDE-A
1209. RXN1F-775: UDP-GLUCOSE + CPD-591 => UDP + CPD1F-766
1210. RXN1F-88: OXYGEN-MOLECULE + CHLOROPHYLL-A => CHLOROPHYLL-B
1211. RXN1F-93: DIHYDROKAEMPFEROL-CMPD + 2-KETOGLUTARATE + OXYGEN-MOLECULE => CPD1F-90 + CARBON-DIOXIDE + SUC
1212. RXN1F-99: CPD1F-120 + 2-KETOGLUTARATE + OXYGEN-MOLECULE => SUC + CPD1F-84 + CARBON-DIOXIDE
1213. RXN3O-1380: NADPH + OXYGEN-MOLECULE + DIHYDRO-SPHINGOSINE => NADP + PHYTOSPINGOSINE
1214. RXN3O-218: NADPH + EPISTEROL + OXYGEN-MOLECULE => NADP + 572428-ERGOSTATRIENOL
1215. RXN66-1: HYDROGEN-PEROXIDE + ETOH => ACETALD
1216. RXN66-14: NADPH + CPD-8609 => CPD-8610 + NADP
1217. RXN66-15-(NAD): CPD-8610 + OXYGEN-MOLECULE + NADH <=> CPD-8611 + NAD
1218. RXN66-15-(NADP): NADPH + CPD-8610 + OXYGEN-MOLECULE <=> NADP + CPD-8611
1219. RXN66-16-(NAD): CPD-8611 + OXYGEN-MOLECULE + NADH <=> NAD + CPD-8612
1220. RXN66-16-(NADP): NADPH + CPD-8611 + OXYGEN-MOLECULE <=> NADP + CPD-8612
1221. RXN66-17-(NAD): OXYGEN-MOLECULE + NADH + CPD-8612 <=> CPD-8613 + NAD
1222. RXN66-17-(NADP): NADPH + OXYGEN-MOLECULE + CPD-8612 <=> NADP + CPD-8613
1223. RXN66-20-(NAD): CPD-4184 + OXYGEN-MOLECULE + NADH <=> CPD-8617 + NAD
1224. RXN66-20-(NADP): NADPH + CPD-4184 + OXYGEN-MOLECULE <=> NADP + CPD-8617
1225. RXN66-21-(NAD): OXYGEN-MOLECULE + NADH + CPD-8617 <=> CPD-8618 + NAD
1226. RXN66-21-(NADP): NADPH + OXYGEN-MOLECULE + CPD-8617 <=> CPD-8618 + NADP
1227. RXN66-22-(NAD): CPD-8618 + OXYGEN-MOLECULE + NADH <=> CPD-8619 + NAD
1228. RXN66-22-(NADP): NADPH + CPD-8618 + OXYGEN-MOLECULE <=> NADP + CPD-8619
1229. RXN66-281-(NAD): NADH + CPD-465 <=> SQUALENE + PPI + NAD
1230. RXN66-281-(NADP): NADPH + CPD-465 <=> SQUALENE + PPI + NADP
1231. RXN66-282: NADPH + OXYGEN-MOLECULE + SQUALENE => NADP + EPOXYSQUALENE
1232. RXN66-3: ACETALD + NAD => NADH + ACET
1233. RXN66-303: NADPH + OXYGEN-MOLECULE + LANOSTEROL => NADP + CPD-4568
1234. RXN66-304: NADPH + OXYGEN-MOLECULE + CPD-4568 => NADP + CPD-4573
1235. RXN66-305: NADPH + OXYGEN-MOLECULE + CPD-4573 => FORMATE + 44-DIMETHYL-CHOLESTA-812-24-TRIENOL + NADP
1236. RXN66-306: NADPH + 44-DIMETHYL-CHOLESTA-812-24-TRIENOL => NADP + 44-DIMETHYL-824-CHOLESTADIENOL
1237. RXN66-310-(NAD): OXYGEN-MOLECULE + NADH + 44-DIMETHYL-824-CHOLESTADIENOL <=> CPD-4575 + NAD
1238. RXN66-310-(NADP): NADPH + OXYGEN-MOLECULE + 44-DIMETHYL-824-CHOLESTADIENOL <=> CPD-4575 + NADP
1239. RXN66-311-(NAD): CPD-4575 + OXYGEN-MOLECULE + NADH <=> CPD-4576 + NAD
1240. RXN66-311-(NADP): NADPH + CPD-4575 + OXYGEN-MOLECULE <=> NADP + CPD-4576
1241. RXN66-312-(NAD): OXYGEN-MOLECULE + NADH + CPD-4576 <=> CPD-4577 + NAD
1242. RXN66-312-(NADP): NADPH + OXYGEN-MOLECULE + CPD-4576 <=> NADP + CPD-4577
1243. RXN66-313-(NAD): CPD-4577 + NAD <=> NADH + CPD-4578 + CARBON-DIOXIDE
1244. RXN66-313-(NADP): NADP + CPD-4577 <=> NADPH + CPD-4578 + CARBON-DIOXIDE
1245. RXN66-314: NADPH + CPD-4578 => 4-METHYL-824-CHOLESTADIENOL + NADP
1246. RXN66-315-(NAD): 4-METHYL-824-CHOLESTADIENOL + OXYGEN-MOLECULE + NADH <=> CPD-4579 + NAD
1247. RXN66-315-(NADP): NADPH + 4-METHYL-824-CHOLESTADIENOL + OXYGEN-MOLECULE <=> NADP + CPD-4579
1248. RXN66-316-(NAD): OXYGEN-MOLECULE + NADH + CPD-4579 <=> CPD-4580 + NAD
1249. RXN66-316-(NADP): NADPH + OXYGEN-MOLECULE + CPD-4579 <=> CPD-4580 + NADP
1250. RXN66-317-(NAD): CPD-4580 + OXYGEN-MOLECULE + NADH <=> NAD + CPD-4702
1251. RXN66-317-(NADP): NADPH + CPD-4580 + OXYGEN-MOLECULE <=> NADP + CPD-4702
1252. RXN66-318-(NAD): CPD-4702 + NAD <=> CPD-4581 + NADH + CARBON-DIOXIDE
1253. RXN66-318-(NADP): NADP + CPD-4702 <=> NADPH + CPD-4581 + CARBON-DIOXIDE
1254. RXN66-319: NADPH + CPD-4581 => ZYMOSTEROL + NADP
1255. RXN66-320: ZYMOSTEROL <=> 5-ALPHA-CHOLESTA-724-DIEN-3-BETA-OL
1256. RXN66-321: NADPH + 5-ALPHA-CHOLESTA-724-DIEN-3-BETA-OL => NADP + CPD-4186
1257. RXN66-322-(NAD): CPD-4186 + OXYGEN-MOLECULE + NADH <=> CPD-4187 + NAD
1258. RXN66-322-(NADP): NADPH + OXYGEN-MOLECULE + CPD-4186 <=> NADP + CPD-4187
1259. RXN66-323: NADPH + CPD-4187 => NADP + CHOLESTEROL
1260. RXN66-81: NADPH + OXYGEN-MOLECULE + NICOTINE => NADP + CPD-2743
1261. RXNQT-4140-(NAD): l-delta(1)-pyrroline_5-carboxylate + NAD <=> NADH + GLT
1262. RXNQT-4140-(NADP): NADP + l-delta(1)-pyrroline_5-carboxylate <=> NADPH + GLT
1263. RXNQT-4141: GDP-L-GALACTOSE => GMP + CPDQT-4
1264. RXNQT-4142: CPDQT-4 => Pi + L-GALACTOSE
1265. RXNQT-4143: GLUTATHIONE => CYS-GLY + GLT
1266. RXNQT-4146: FRUCTOSE-16-DIPHOSPHATE <=> CPDQT-7
1267. RXNQT-4147: CPDQT-7 => CPDQT-8 + 2 Pi
1268. RXNQT-4148: CPDQT-8 <=> CPDQT-9
1269. RXNQT-4149: CPDQT-9 + Pi => CPDQT-10
1270. RXNQT-4150: UMP => Pi + URIDINE
1271. RXNQT-4152: CPDQT-13 + OXYGEN-MOLECULE => CPD-7158
1272. RXNQT-4153: S-ADENOSYLMETHIONINE + CPDQT-14 => CPDQT-13 + ADENOSYL-HOMO-CYS
1273. RXNQT-4154: OXYGEN-MOLECULE + CPDQT-15 => CPDQT-14
1274. RXNQT-4155: CPDQT-16 + S-ADENOSYLMETHIONINE => ADENOSYL-HOMO-CYS + CPDQT-15
1275. RXNQT-4156: OXYGEN-MOLECULE + CPDQT-17 => CPDQT-16
1276. RXNQT-4157: CPDQT-18 => CPDQT-17 + CARBON-DIOXIDE
1277. RXNQT-4159: delta(3)-isopentenyl-pp + ALL-TRANS-HEPTAPRENYL-DIPHOSPHATE => PPI + OCTAPRENYL-DIPHOSPHATE
1278. RXNQT-4160: delta(3)-isopentenyl-pp + GERANYLGERANYL-PP => ALL-TRANS-PENTAPRENYL-DIPHOSPHATE + PPI
1279. RXNQT-4161: UDP-L-RHAMNOSE + CPD1F-437 => UDP + CPD-5521
1280. RXNQT-4162: UDP-L-RHAMNOSE + CPD-8013 => UDP + CPDQT-26
1281. RXNQT-4163: 2-OXO-5-METHYLTHIOPENTANOIC-ACID + ACETYL-COA => CO-A + CPDQT-31
1282. RXNQT-4164: CPDQT-31 <=> CPDQT-36
1283. RXNQT-4165: CPDQT-36 => CPDQT-27 + CARBON-DIOXIDE
1284. RXNQT-4166: CPDQT-27 + ACETYL-COA => CO-A + CPDQT-32
1285. RXNQT-4167: CPDQT-32 <=> CPDQT-37
1286. RXNQT-4168: CPDQT-37 => CARBON-DIOXIDE + CPDQT-28
1287. RXNQT-4169: CPDQT-28 + ACETYL-COA => CO-A + CPDQT-33
1288. RXNQT-4170: CPDQT-33 <=> CPDQT-38
1289. RXNQT-4171: CPDQT-38 => CPDQT-29 + CARBON-DIOXIDE
1290. RXNQT-4172: ACETYL-COA + CPDQT-29 => CO-A + CPDQT-34
1291. RXNQT-4173: CPDQT-34 => CPDQT-39
1292. RXNQT-4174: CPDQT-39 => CPDQT-30 + CARBON-DIOXIDE
1293. RXNQT-4175: CPDQT-30 + ACETYL-COA => CO-A + CPDQT-35
1294. RXNQT-4176: CPDQT-35 <=> CPDQT-40
1295. RXNQT-4178: CPDQT-40 => CPDQT-41 + CARBON-DIOXIDE
1296. RXNQT-4180: MANNOSE + ATP => MANNOSE-6P + ADP
1297. RXNQT-4181: EPOXYSQUALENE <=> CPDQT-50
1298. RXNQT-4182: EPOXYSQUALENE <=> CPDQT-51
1299. RXNQT-4183: EPOXYSQUALENE <=> CPDQT-52
1300. S-ADENMETSYN-RXN: MET + ATP => PPI + Pi + S-ADENOSYLMETHIONINE
1301. S-FORMYLGLUTATHIONE-HYDROLASE-RXN: CPD-548 <=> FORMATE + GLUTATHIONE
1302. SAICARSYN-RXN: L-ASPARTATE + PHOSPHORIBOSYL-CARBOXY-AMINOIMIDAZOLE + ATP <=> ADP + P-RIBOSYL-4-SUCCCARB-AMINOIMIDAZOLE + Pi
1303. SAMDECARB-RXN: S-ADENOSYLMETHIONINE => S-ADENOSYLMETHIONINAMINE + CARBON-DIOXIDE
1304. SARCOX-RXN: OXYGEN-MOLECULE + SARCOSINE => FORMALDEHYDE + GLY + HYDROGEN-PEROXIDE
1305. SEDOBISALDOL-RXN: ERYTHROSE-4P + DIHYDROXY-ACETONE-PHOSPHATE => d-sedoheptulose-1,7-p_{2}
1306. SEDOHEPTULOSE-BISPHOSPHATASE-RXN: d-sedoheptulose-1,7-p_{2} => Pi + D-SEDOHEPTULOSE-7-P
1307. SERINE--PYRUVATE-AMINOTRANSFERASE-RXN: PYRUVATE + SER <=> L-ALPHA-ALANINE + OH-PYR
1308. SERINE-C-PALMITOYLTRANSFERASE-RXN: PALMITYL-COA + SER <=> CO-A + CARBON-DIOXIDE + DEHYDROSPHINGANINE
1309. SERINE-GLYOXYLATE-AMINOTRANSFERASE-RXN: SER + GLYOX <=> GLY + OH-PYR
1310. SERINE-O-ACETTRAN-RXN: SER + ACETYL-COA => CO-A + ACETYLSERINE
1311. SER_tx: x_SER <=> SER
1312. SHCHCSYNTH-RXN: ISOCHORISMATE + SUCCINATE-SEMIALDEHYDE-THIAMINE-PPI => THIAMINE-PYROPHOSPHATE + PYRUVATE + SUCCINYL-OH-CYCLOHEXADIENE-COOH
1313. SHIKIMATE-5-DEHYDROGENASE-RXN: NADP + SHIKIMATE <=> NADPH + 3-DEHYDRO-SHIKIMATE
1314. SHIKIMATE-KINASE-RXN: SHIKIMATE + ATP => ADP + SHIKIMATE-5P
1315. SINAPATE-1-GLUCOSYLTRANSFERASE-RXN: UDP-GLUCOSE + SINAPATE => UDP + 1-O-SINAPOYL-BETA-D-GLUCOSE
1316. SINAPINE-ESTERASE-RXN: O-SINAPOYLCHOLINE => SINAPATE + CHOLINE
1317. SIROHEME-FERROCHELAT-RXN: SIROHYDROCHLORIN + FE+2 => SIROHEME
1318. SO3OXTFER-RXN: 2 Cytochromes-C-Reduced + SULFATE => SO3 + 2 Cytochromes-C
1319. SO4_tx: x_SO4 => SULFATE
1320. SPERMIDINESYN-RXN: PUTRESCINE + S-ADENOSYLMETHIONINAMINE => SPERMIDINE + 5-METHYLTHIOADENOSINE
1321. SPERMINE-SYNTHASE-RXN: SPERMIDINE + S-ADENOSYLMETHIONINAMINE => SPERMINE + 5-METHYLTHIOADENOSINE
1322. SPONTPRO-RXN: L-GLUTAMATE_GAMMA-SEMIALDEHYDE <=> l-delta(1)-pyrroline_5-carboxylate
1323. STRICTOSIDINE-SYNTHASE-RXN: SECOLOGANIN-CPD + TRYPTAMINE => STRICTOSIDINE
1324. SUCCCOASYN-RXN: SUC + ATP + CO-A => ADP + SUC-COA + Pi
1325. SUCCGLUALDDEHYD-RXN: CPD-822 + NAD => NADH + N2-SUCCINYLGLUTAMATE
1326. SUCCINATE--COA-LIGASE-(GDP-FORMING)-RXN: SUC + GTP + CO-A => GDP + SUC-COA + Pi
1327. SUCCINATE-SEMIALDEHYDE-DEHYDROGENASE-RXN: SUCC-S-ALD + NAD => NADH + SUC
1328. SUCCSEMIALDDEHYDROG-RXN: NADP + SUCC-S-ALD => NADPH + SUC
1329. SUCROSE-PHOSPHATASE-RXN: SUCROSE-6P => Pi + SUCROSE
1330. SUCROSE-PHOSPHATE-SYNTHASE-RXN: UDP-GLUCOSE + FRUCTOSE-6P => UDP + SUCROSE-6P
1331. SUCROSE-SYNTHASE-RXN: UDP-GLUCOSE + FRU => UDP + SUCROSE
1332. SULFATE-ADENYLYLTRANS-RXN: SULFATE + ATP <=> APS + PPI
1333. SULFITE-REDUCTASE-(FERREDOXIN)-RXN: 6 Oxidized-ferredoxins + HS <=> SO3 + 6 Reduced-ferredoxins
1334. SUPEROX-DISMUT-RXN: 2 SUPER-OXIDE => OXYGEN-MOLECULE + HYDROGEN-PEROXIDE
1335. SinapOL_tx: x_SinapOL <=> SINAPYL-ALCOHOL
1336. Star_tx: x_Starch <=> 1-4-alpha-D-Glucan
1337. SucEquiv: Suc <=> SUC
1338. SucThioK: SucCoA + ADP + Pi <=> Suc + CoA + ATP
1339. TETRAACYLDISACC4KIN-RXN: BISOHMYR-GLC + ATP => LIPID-IV-A + ADP
1340. THI-P-KIN-RXN: THIAMINE-P + ATP <=> THIAMINE-PYROPHOSPHATE + ADP
1341. THI-P-SYN-RXN: THZ-P + AMINO-HYDROXYMETHYL-METHYLPYRIMIDINE-PP => PPI + THIAMINE-P
1342. THIAMIN-DIPHOSPHATE-KINASE-RXN: THIAMINE-PYROPHOSPHATE + ATP => ADP + CPD-611
1343. THIAMIN-PYROPHOSPHOKINASE-RXN: THIAMINE + ATP <=> AMP + THIAMINE-PYROPHOSPHATE
1344. THIAZOLSYN3-RXN: ATP + THZ => THZ-P + ADP
1345. THIKIN-RXN: THIAMINE + ATP <=> THIAMINE-P + ADP
1346. THIOSULFATE-SULFURTRANSFERASE-RXN: HCN + S2O3 <=> HSCN + SO3
1347. THREDEHYD-RXN: THR => 2-OXOBUTANOATE + AMMONIA
1348. THREONINE-ALDOLASE-RXN: THR <=> GLY + ACETALD
1349. THRESYN-RXN: O-PHOSPHO-L-HOMOSERINE => Pi + THR
1350. THR_tx: x_THR <=> THR
1351. THYKI-RXN: THYMIDINE + ATP => TMP + ADP
1352. THYM-PHOSPH-RXN: Pi + THYMIDINE => DEOXY-RIBOSE-1P + THYMINE
1353. THYMIDYLATESYN-RXN: METHYLENE-THF + DUMP => TMP + DIHYDROFOLATE
1354. TIGLYLCOA-HYDROXY-RXN: TIGLYL-COA <=> 2-METHYL-3-HYDROXY-BUTYRYL-COA
1355. TMP_tx: x_TMP <=> TMP
1356. TOCOPHEROL-O-METHYLTRANSFERASE-RXN: S-ADENOSYLMETHIONINE + GAMA-TOCOPHEROL <=> ALPHA-TOCOPHEROL + ADENOSYL-HOMO-CYS
1357. TRANS-CINNAMATE-2-MONOOXYGENASE-RXN: NADPH + OXYGEN-MOLECULE + CPD-674 => 2-COUMARATE + NADP
1358. TRANS-CINNAMATE-4-MONOOXYGENASE-RXN: NADPH + OXYGEN-MOLECULE + CPD-674 => NADP + COUMARATE
1359. TRANS-OCTAPRENYLTRANSTRANSFERASE-RXN: delta(3)-isopentenyl-pp + OCTAPRENYL-DIPHOSPHATE <=> PPI + SOLANESYL-PYROPHOSPHATE
1360. TRANSALDOL-RXN: D-SEDOHEPTULOSE-7-P + GAP <=> FRUCTOSE-6P + ERYTHROSE-4P
1361. TREHALA-RXN: TREHALOSE => 2 GLC
1362. TREHALOSE6PSYN-RXN: UDP-GLUCOSE + ALPHA-GLC-6-P => TREHALOSE-6P + UDP
1363. TREHALOSEPHOSPHA-RXN: TREHALOSE-6P => TREHALOSE + Pi
1364. TRIOSEPISOMERIZATION-RXN: GAP <=> DIHYDROXY-ACETONE-PHOSPHATE
1365. TRP_tx: x_TRP <=> TRP
1366. TRYPSYN-RXN: INDOLE-3-GLYCEROL-P + SER => TRP + GAP
1367. TRYPTOPHAN-AMINOTRANSFERASE-RXN: TRP + 2-KETOGLUTARATE <=> GLT + INDOLE_PYRUVATE
1368. TYRAMINE-N-FERULOYLTRANSFERASE-RXN: FERULOYL-COA + TYRAMINE <=> CO-A + CPD-440
1369. TYRAMINOTRANS-RXN: P-HYDROXY-PHENYLPYRUVATE + GLT <=> TYR + 2-KETOGLUTARATE
1370. TYROSINE-AMINOTRANSFERASE-RXN: TYR + 2-KETOGLUTARATE <=> P-HYDROXY-PHENYLPYRUVATE + GLT
1371. TYROSINE-DECARBOXYLASE-RXN: TYR => TYRAMINE + CARBON-DIOXIDE
1372. TYR_tx: x_TYR <=> TYR
1373. TransHgnase: NADP + NADH <=> NADPH + NAD
1374. UDP-ARABINOSE-4-EPIMERASE-RXN: UDP-L-ARABINOSE <=> UDP-D-XYLOSE
1375. UDP-GLUCOSE-4,6-DEHYDRATASE-RXN: UDP-GLUCOSE <=> CPD-663
1376. UDP-GLUCURONATE-4-EPIMERASE-RXN: UDP-GLUCURONATE <=> UDP-D-GALACTURONATE
1377. UDP-GLUCURONATE-DECARBOXYLASE-RXN: UDP-GLUCURONATE => UDP-D-XYLOSE + CARBON-DIOXIDE
1378. UDP-N-ACETYLGLUCOSAMINE-4-EPIMERASE-RXN: UDP-N-ACETYL-D-GLUCOSAMINE <=> UDP-N-ACETYL-GALACTOSAMINE
1379. UDPACYLGLCNACDEACETYL-RXN: UDP-OHMYR-ACETYLGLUCOSAMINE => UDP-OHMYR-GLUCOSAMINE + ACET
1380. UDPGLUCEPIM-RXN: UDP-GLUCOSE <=> UDP-GALACTOSE
1381. UDPKIN-RXN: UDP + ATP <=> UTP + ADP
1382. UGD-RXN: UDP-GLUCOSE + 2 NAD <=> UDP-GLUCURONATE + 2 NADH
1383. UMPKI-RXN: ATP + UMP <=> UDP + ADP
1384. UMP_tx: x_UMP <=> UMP
1385. URA-PHOSPH-RXN: Pi + DEOXYURIDINE => DEOXY-RIBOSE-1P + URACIL
1386. URACIL-PRIBOSYLTRANS-RXN: PPI + UMP => URACIL + PRPP
1387. URATE-OXIDASE-RXN: OXYGEN-MOLECULE + URATE => HYDROGEN-PEROXIDE + 5-HYDROXYISOURATE
1388. UREASE-RXN: UREA => 2 AMMONIA + CARBON-DIOXIDE
1389. UREIDOGLYCOLATE-HYDROLASE-RXN: CPD-1091 => GLYOX + 2 AMMONIA + CARBON-DIOXIDE
1390. UREIDOGLYCOLATE-LYASE-RXN: CPD-1091 <=> UREA + GLYOX
1391. URIDINE-NUCLEOSIDASE-RXN: URIDINE => RIBOSE + URACIL
1392. URKI-RXN: GTP + URIDINE => GDP + UMP
1393. UROGENDECARBOX-RXN: UROPORPHYRINOGEN-III => COPROPORPHYRINOGEN_III + 4 CARBON-DIOXIDE
1394. UROGENIIISYN-RXN: HYDROXYMETHYLBILANE <=> UROPORPHYRINOGEN-III
1395. URPHOS-RXN: Pi + URIDINE => RIBOSE-1P + URACIL
1396. URUR-RXN: CPD-598 => CPD-1091 + AMMONIA
1397. UTPHEXPURIDYLYLTRANS-RXN: GALACTOSE-1P + UTP <=> UDP-GALACTOSE + PPI
1398. VAL_tx: x_VAL <=> VAL
1399. XANTHOSINEPHOSPHORY-RXN: Pi + XANTHOSINE => RIBOSE-1P + XANTHINE
1400. XMPXAN-RXN: XANTHOSINE-5-PHOSPHATE => XANTHOSINE + Pi
1401. XYLISOM-RXN: XYLOSE <=> D-XYLULOSE
1402. XYLULOKIN-RXN: D-XYLULOSE + ATP => XYLULOSE-5-PHOSPHATE + ADP
1403. YEAST-SQUALENE-RXN: NADPH + 2 FARNESYL-PP <=> 2 PPI + NADP + SQUALENE
1404. dAMP_tx: x_DAMP <=> DAMP
1405. dCMP_tx: x_DCMP <=> DCMP
1406. dGMP_tx: x_DGMP <=> DGMP